Cyclamates
Mus musculus, Comparative Toxicogenomics Database, MeSH D003494

Interactions in context:
- TAS1R3 protein affects the susceptibility to Cyclamates (PMID 18804451)
- TRPV1 protein affects the reaction [TAS1R3 protein affects the susceptibility to Cyclamates] (PMID 18804451)

Effects on cell and tissue processes:
- Cyclamates results in increased DNA catabolic process, endonucleolytic, in Stomach (PMID 12160896)
- Cyclamates results in increased DNA catabolic process, endonucleolytic, in Colon (PMID 12160896)
- Cyclamates results in increased DNA catabolic process, endonucleolytic, in Kidney (PMID 12160896)
- Cyclamates results in increased DNA catabolic process, endonucleolytic, in Urinary Bladder (PMID 12160896)
